Acetylornithine deacetylase (argE, b3957, UniProt P23908); also called AO, Acetylornithinase, N-acetylornithinase, NAO

Organism: Escherichia coli K-12 MG1655
EC: 3.5.1.16
Location: Cytoplasm (Probable)
General function: Involved in zinc ion binding
Specific function: Displays a broad specificity and can also deacylate substrates such as acetylarginine, acetylhistidine or acetylglutamate semialdehyde

Reactions
N-Acetyl-L-citrulline + Water <=> Acetic acid + Citrulline
N-acetyl-L-glutamate + L-Glutamic acid + L-Glutamate => Oxoglutaric acid + N-Acetylornithine
N-Acetylornithine + Water => Acetic acid + L-Ornithine monochlorohydrate/ornithine
N-Acetylornithine + Water => Ornithine + Acetic acid

Metabolites
Acetic acid; Citrulline; L-Glutamate; L-Glutamic-gamma-semialdehyde; L-Ornithine; N-Acetyl-L-glutamate 5-semialdehyde; N-Acetylornithine; Ornithine; Oxoglutaric acid; Water

Gene Ontology
Component: cell part; cytoplasm; intracellular part
Function: acetylornithine deacetylase activity; binding; catalytic activity; cation binding; cobalt ion binding; hydrolase activity; hydrolase activity, acting on carbon-nitrogen (but not peptide) bonds; hydrolase activity, acting on carbon-nitrogen (but not peptide) bonds, in linear amides; ion binding; metal ion binding; metallopeptidase activity; peptidase activity; peptidase activity, acting on L-amino acid peptides; protein binding; transition metal ion binding; zinc ion binding
Process: arginine biosynthetic process; arginine metabolic process; cellular amino acid and derivative metabolic process; cellular amino acid metabolic process; cellular metabolic process; glutamine family amino acid metabolic process; macromolecule metabolic process; metabolic process; protein metabolic process; proteolysis

References
PMID 8265357, PMID 9278503, PMID 1628835, PMID 6292860, PMID 16738553, PMID 10684608, PMID 1551850, PMID 6761650